zfand3 (ZFIN:ZDB-GENE-050706-134)
GO-CAM causal activity model. Organism: Danio rerio.

Annotated activities:
- zfand3 acts causally upstream of or within endocrine pancreas development [mutant phenotype: PMID 26963759]
Other statements:
- zfand3 has no recorded location [no data found: GO_REF:0000015]